myxothiazol (cpd26039) in ModelSEED biochemistry

formula C25H33N3O3S2, charge 0, mass 487.0; SMILES CO/C(=C/C(N)=O)[C@H](C)[C@H](/C=C/c1csc(-c2csc(C(C)/C=C/C=C/C(C)C)n2)n1)OC; InChIKey XKTFQMCPGMTBMD-YCSHSZEBSA-N

MetaCyc CPD0-1244

Formed in:
- H2O [inside] + ATP [inside] + myxothiazol [inside] => ADP [inside] + Phosphate [inside] + H+ [inside] + myxothiazol [outside] (rxn18873, EC 3.6.3.44)